Compound: Oxamate
KEGG compound C01444
Also called: Oxamic acid; Oxalic monoamide

Properties
Formula: C2H3NO3
Exact mass: 89.0113
Mol weight: 89.05

Reactions
Carbamoyl phosphate + Oxamate <=> Orthophosphate + Oxalureate (R02937, EC 2.1.3.5)
Oxamate + H2O <=> Oxalate + Ammonia (R11617, EC 3.5.1.126)

Pathways
Purine metabolism (map00230)
Metabolic pathways (map01100)
Microbial metabolism in diverse environments (map01120)

Cross-references
CAS: 471-47-6
PubChem: 4622
ChEBI: 18058
PDB-CCD: OXM[PDBj]
J-GLOBAL: J5.942K
